KinO, N-Methyltransferase (MITE MITE0000556; uniprot UPI00220F8136, genpept UUB23872.1)

Cofactors: SAM
Iterative N-methyltransferase; installs the N,N-dimethyl group on the N-terminal Ile of the kintamdin core peptide.

Reaction 1: methylation. N-methylation of the N-terminal Ile1 of the kintamdin core peptide
  C=C(NC(=O)/C=C\NC(=O)/C(=C/C)NC(=O)[C@@H](NC(=O)/C(=C/C)NC(=O)/C(=C/C)NC(=O)/C(=C/C)NC(=O)[C@@H](N)[C@@H](C)CC)C(C)C)C(=O)N[C@@H](CCC(=O)O)C(=O)N[C@H](C(=O)N[C@H]1CS[C@H]2CS[C@@H](C)[C@@H](NC(=O)[C@H](C)NC(=O)/C(=C/C)NC(=O)[C@H](C(C)C)NC(=O)[C@@H](C)NC(=O)[C@H](C)NC(=O)[C@@H](C)NC(=O)[C@H](C(C)C)NC(=O)[C@H](CC(C)C)NC(=O)[C@@H](C)NC(=O)[C@H](C(C)C)NC1=O)C(=O)N[C@@H](Cc1c[nH]c3ccccc13)C(=O)N[C@@H](CC(=O)O)C(=O)N[C@@H](CO)C(=O)NCC(=O)N2)[C@@H](C)CC => C=C(NC(=O)/C=C\NC(=O)/C(=C/C)NC(=O)[C@@H](NC(=O)/C(=C/C)NC(=O)/C(=C/C)NC(=O)/C(=C/C)NC(=O)[C@@H](NC)[C@@H](C)CC)C(C)C)C(=O)N[C@@H](CCC(=O)O)C(=O)N[C@H](C(=O)N[C@H]1CS[C@H]2CS[C@@H](C)[C@@H](NC(=O)[C@H](C)NC(=O)/C(=C/C)NC(=O)[C@H](C(C)C)NC(=O)[C@@H](C)NC(=O)[C@H](C)NC(=O)[C@@H](C)NC(=O)[C@H](C(C)C)NC(=O)[C@H](CC(C)C)NC(=O)[C@@H](C)NC(=O)[C@H](C(C)C)NC1=O)C(=O)N[C@@H](Cc1c[nH]c3ccccc13)C(=O)N[C@@H](CC(=O)O)C(=O)N[C@@H](CO)C(=O)NCC(=O)N2)[C@@H](C)CC (monomethylated intermediate inferred from the iterative reaction; not detected) [intermediate]
  reaction SMARTS: [#6:1]=[#6:2](-[#7:3]-[#6:4](=[#8:5])/[#6:6]=[#6:7]\[#7:8]-[#6:9](=[#8:10])/[#6:11](=[#6:12]/[#6:13])-[#7:14]-[#6:15](=[#8:16])-[#6@@H:17](-[#7:18]-[#6:19](=[#8:20])/[#6:21](=[#6:22]/[#6:23])-[#7:24]-[#6:25](=[#8:26])/[#6:27](=[#6:28]/[#6:29])-[#7:30]-[#6:31](=[#8:32])/[#6:33](=[#6:34]/[#6:35])-[#7:36]-[#6:37](=[#8:38])-[#6@@H:39](-[#7:40])-[#6@@H:41](-[#6:42])-[#6:43]-[#6:44])-[#6:45](-[#6:46])-[#6:47])-[#6:48](=[#8:49])-[#7:50]-[#6@@H:51](-[#6:52]-[#6:53]-[#6:54](=[#8:55])-[#8:56])-[#6:57](=[#8:58])-[#7:59]-[#6@H:60](-[#6:61](=[#8:62])-[#7:63]-[#6@H:64]1-[#6:65]-[#16:66]-[#6@H:67]2-[#6:68]-[#16:69]-[#6@@H:70](-[#6:71])-[#6@@H:72](-[#7:73]-[#6:74](=[#8:75])-[#6@H:76](-[#6:77])-[#7:78]-[#6:79](=[#8:80])/[#6:81](=[#6:82]/[#6:83])-[#7:84]-[#6:85](=[#8:86])-[#6@H:87](-[#6:88](-[#6:89])-[#6:90])-[#7:91]-[#6:92](=[#8:93])-[#6@@H:94](-[#6:95])-[#7:96]-[#6:97](=[#8:98])-[#6@H:99](-[#6:100])-[#7:101]-[#6:102](=[#8:103])-[#6@@H:104](-[#6:105])-[#7:106]-[#6:107](=[#8:108])-[#6@H:109](-[#6:110](-[#6:111])-[#6:112])-[#7:113]-[#6:114](=[#8:115])-[#6@H:116](-[#6:117]-[#6:118](-[#6:119])-[#6:120])-[#7:121]-[#6:122](=[#8:123])-[#6@@H:124](-[#6:125])-[#7:126]-[#6:127](=[#8:128])-[#6@H:129](-[#6:130](-[#6:131])-[#6:132])-[#7:133]-[#6:134]-1=[#8:135])-[#6:136](=[#8:137])-[#7:138]-[#6@@H:139](-[#6:140]-[#6:141]1:[#6:142]:[#7:143]:[#6:144]3:[#6:145]:[#6:146]:[#6:147]:[#6:148]:[#6:149]:1:3)-[#6:150](=[#8:151])-[#7:152]-[#6@@H:153](-[#6:154]-[#6:155](=[#8:156])-[#8:157])-[#6:158](=[#8:159])-[#7:160]-[#6@@H:161](-[#6:162]-[#8:163])-[#6:164](=[#8:165])-[#7:166]-[#6:167]-[#6:168](=[#8:169])-[#7:170]-2)-[#6@@H:171](-[#6:172])-[#6:173]-[#6:174]>>[#6:1]=[#6:2](-[#7:3]-[#6:4](=[#8:5])/[#6:6]=[#6:7]\[#7:8]-[#6:9](=[#8:10])/[#6:11](=[#6:12]/[#6:13])-[#7:14]-[#6:15](=[#8:16])-[#6@@H:17](-[#7:18]-[#6:19](=[#8:20])/[#6:21](=[#6:22]/[#6:23])-[#7:24]-[#6:25](=[#8:26])/[#6:27](=[#6:28]/[#6:29])-[#7:30]-[#6:31](=[#8:32])/[#6:33](=[#6:34]/[#6:35])-[#7:36]-[#6:37](=[#8:38])-[#6@@H:39](-[#7:40]-[#6])-[#6@@H:41](-[#6:42])-[#6:43]-[#6:44])-[#6:45](-[#6:46])-[#6:47])-[#6:48](=[#8:49])-[#7:50]-[#6@@H:51](-[#6:52]-[#6:53]-[#6:54](=[#8:55])-[#8:56])-[#6:57](=[#8:58])-[#7:59]-[#6@H:60](-[#6:61](=[#8:62])-[#7:63]-[#6@H:64]1-[#6:65]-[#16:66]-[#6@H:67]2-[#6:68]-[#16:69]-[#6@@H:70](-[#6:71])-[#6@@H:72](-[#7:73]-[#6:74](=[#8:75])-[#6@H:76](-[#6:77])-[#7:78]-[#6:79](=[#8:80])/[#6:81](=[#6:82]/[#6:83])-[#7:84]-[#6:85](=[#8:86])-[#6@H:87](-[#6:88](-[#6:89])-[#6:90])-[#7:91]-[#6:92](=[#8:93])-[#6@@H:94](-[#6:95])-[#7:96]-[#6:97](=[#8:98])-[#6@H:99](-[#6:100])-[#7:101]-[#6:102](=[#8:103])-[#6@@H:104](-[#6:105])-[#7:106]-[#6:107](=[#8:108])-[#6@H:109](-[#6:110](-[#6:111])-[#6:112])-[#7:113]-[#6:114](=[#8:115])-[#6@H:116](-[#6:117]-[#6:118](-[#6:119])-[#6:120])-[#7:121]-[#6:122](=[#8:123])-[#6@@H:124](-[#6:125])-[#7:126]-[#6:127](=[#8:128])-[#6@H:129](-[#6:130](-[#6:131])-[#6:132])-[#7:133]-[#6:134]-1=[#8:135])-[#6:136](=[#8:137])-[#7:138]-[#6@@H:139](-[#6:140]-[#6:141]1:[#6:142]:[#7:143]:[#6:144]3:[#6:145]:[#6:146]:[#6:147]:[#6:148]:[#6:149]:1:3)-[#6:150](=[#8:151])-[#7:152]-[#6@@H:153](-[#6:154]-[#6:155](=[#8:156])-[#8:157])-[#6:158](=[#8:159])-[#7:160]-[#6@@H:161](-[#6:162]-[#8:163])-[#6:164](=[#8:165])-[#7:166]-[#6:167]-[#6:168](=[#8:169])-[#7:170]-2)-[#6@@H:171](-[#6:172])-[#6:173]-[#6:174]
  evidence: In vitro assay, Knock-out studies; doi:10.1038/s41467-022-32774-3
Reaction 2: methylation. N-methylation of N-monomethyl-Ile1 to N,N-dimethyl-Ile1 of kintamdin
  C=C(NC(=O)/C=C\NC(=O)/C(=C/C)NC(=O)[C@@H](NC(=O)/C(=C/C)NC(=O)/C(=C/C)NC(=O)/C(=C/C)NC(=O)[C@@H](NC)[C@@H](C)CC)C(C)C)C(=O)N[C@@H](CCC(=O)O)C(=O)N[C@H](C(=O)N[C@H]1CS[C@H]2CS[C@@H](C)[C@@H](NC(=O)[C@H](C)NC(=O)/C(=C/C)NC(=O)[C@H](C(C)C)NC(=O)[C@@H](C)NC(=O)[C@H](C)NC(=O)[C@@H](C)NC(=O)[C@H](C(C)C)NC(=O)[C@H](CC(C)C)NC(=O)[C@@H](C)NC(=O)[C@H](C(C)C)NC1=O)C(=O)N[C@@H](Cc1c[nH]c3ccccc13)C(=O)N[C@@H](CC(=O)O)C(=O)N[C@@H](CO)C(=O)NCC(=O)N2)[C@@H](C)CC => C=C(NC(=O)/C=C\NC(=O)/C(=C/C)NC(=O)[C@@H](NC(=O)/C(=C/C)NC(=O)/C(=C/C)NC(=O)/C(=C/C)NC(=O)[C@H]([C@@H](C)CC)N(C)C)C(C)C)C(=O)N[C@@H](CCC(=O)O)C(=O)N[C@H](C(=O)N[C@H]1CS[C@H]2CS[C@@H](C)[C@@H](NC(=O)[C@H](C)NC(=O)/C(=C/C)NC(=O)[C@H](C(C)C)NC(=O)[C@@H](C)NC(=O)[C@H](C)NC(=O)[C@@H](C)NC(=O)[C@H](C(C)C)NC(=O)[C@H](CC(C)C)NC(=O)[C@@H](C)NC(=O)[C@H](C(C)C)NC1=O)C(=O)N[C@@H](Cc1c[nH]c3ccccc13)C(=O)N[C@@H](CC(=O)O)C(=O)N[C@@H](CO)C(=O)NCC(=O)N2)[C@@H](C)CC (final product kintamdin, confirmed against an authentic standard)
  reaction SMARTS: [#6:1]=[#6:2](-[#7:3]-[#6:4](=[#8:5])/[#6:6]=[#6:7]\[#7:8]-[#6:9](=[#8:10])/[#6:11](=[#6:12]/[#6:13])-[#7:14]-[#6:15](=[#8:16])-[#6@@H:17](-[#7:18]-[#6:19](=[#8:20])/[#6:21](=[#6:22]/[#6:23])-[#7:24]-[#6:25](=[#8:26])/[#6:27](=[#6:28]/[#6:29])-[#7:30]-[#6:31](=[#8:32])/[#6:33](=[#6:34]/[#6:35])-[#7:36]-[#6:37](=[#8:38])-[#6@@H:39](-[#7:40]-[#6:41])-[#6@@H:42](-[#6:43])-[#6:44]-[#6:45])-[#6:46](-[#6:47])-[#6:48])-[#6:49](=[#8:50])-[#7:51]-[#6@@H:52](-[#6:53]-[#6:54]-[#6:55](=[#8:56])-[#8:57])-[#6:58](=[#8:59])-[#7:60]-[#6@H:61](-[#6:62](=[#8:63])-[#7:64]-[#6@H:65]1-[#6:66]-[#16:67]-[#6@H:68]2-[#6:69]-[#16:70]-[#6@@H:71](-[#6:72])-[#6@@H:73](-[#7:74]-[#6:75](=[#8:76])-[#6@H:77](-[#6:78])-[#7:79]-[#6:80](=[#8:81])/[#6:82](=[#6:83]/[#6:84])-[#7:85]-[#6:86](=[#8:87])-[#6@H:88](-[#6:89](-[#6:90])-[#6:91])-[#7:92]-[#6:93](=[#8:94])-[#6@@H:95](-[#6:96])-[#7:97]-[#6:98](=[#8:99])-[#6@H:100](-[#6:101])-[#7:102]-[#6:103](=[#8:104])-[#6@@H:105](-[#6:106])-[#7:107]-[#6:108](=[#8:109])-[#6@H:110](-[#6:111](-[#6:112])-[#6:113])-[#7:114]-[#6:115](=[#8:116])-[#6@H:117](-[#6:118]-[#6:119](-[#6:120])-[#6:121])-[#7:122]-[#6:123](=[#8:124])-[#6@@H:125](-[#6:126])-[#7:127]-[#6:128](=[#8:129])-[#6@H:130](-[#6:131](-[#6:132])-[#6:133])-[#7:134]-[#6:135]-1=[#8:136])-[#6:137](=[#8:138])-[#7:139]-[#6@@H:140](-[#6:141]-[#6:142]1:[#6:143]:[#7:144]:[#6:145]3:[#6:146]:[#6:147]:[#6:148]:[#6:149]:[#6:150]:1:3)-[#6:151](=[#8:152])-[#7:153]-[#6@@H:154](-[#6:155]-[#6:156](=[#8:157])-[#8:158])-[#6:159](=[#8:160])-[#7:161]-[#6@@H:162](-[#6:163]-[#8:164])-[#6:165](=[#8:166])-[#7:167]-[#6:168]-[#6:169](=[#8:170])-[#7:171]-2)-[#6@@H:172](-[#6:173])-[#6:174]-[#6:175]>>[#6:1]=[#6:2](-[#7:3]-[#6:4](=[#8:5])/[#6:6]=[#6:7]\[#7:8]-[#6:9](=[#8:10])/[#6:11](=[#6:12]/[#6:13])-[#7:14]-[#6:15](=[#8:16])-[#6@@H:17](-[#7:18]-[#6:19](=[#8:20])/[#6:21](=[#6:22]/[#6:23])-[#7:24]-[#6:25](=[#8:26])/[#6:27](=[#6:28]/[#6:29])-[#7:30]-[#6:31](=[#8:32])/[#6:33](=[#6:34]/[#6:35])-[#7:36]-[#6:37](=[#8:38])-[#6@@H:39](-[#7:40](-[#6:41])-[#6])-[#6@@H:42](-[#6:43])-[#6:44]-[#6:45])-[#6:46](-[#6:47])-[#6:48])-[#6:49](=[#8:50])-[#7:51]-[#6@@H:52](-[#6:53]-[#6:54]-[#6:55](=[#8:56])-[#8:57])-[#6:58](=[#8:59])-[#7:60]-[#6@H:61](-[#6:62](=[#8:63])-[#7:64]-[#6@H:65]1-[#6:66]-[#16:67]-[#6@H:68]2-[#6:69]-[#16:70]-[#6@@H:71](-[#6:72])-[#6@@H:73](-[#7:74]-[#6:75](=[#8:76])-[#6@H:77](-[#6:78])-[#7:79]-[#6:80](=[#8:81])/[#6:82](=[#6:83]/[#6:84])-[#7:85]-[#6:86](=[#8:87])-[#6@H:88](-[#6:89](-[#6:90])-[#6:91])-[#7:92]-[#6:93](=[#8:94])-[#6@@H:95](-[#6:96])-[#7:97]-[#6:98](=[#8:99])-[#6@H:100](-[#6:101])-[#7:102]-[#6:103](=[#8:104])-[#6@@H:105](-[#6:106])-[#7:107]-[#6:108](=[#8:109])-[#6@H:110](-[#6:111](-[#6:112])-[#6:113])-[#7:114]-[#6:115](=[#8:116])-[#6@H:117](-[#6:118]-[#6:119](-[#6:120])-[#6:121])-[#7:122]-[#6:123](=[#8:124])-[#6@@H:125](-[#6:126])-[#7:127]-[#6:128](=[#8:129])-[#6@H:130](-[#6:131](-[#6:132])-[#6:133])-[#7:134]-[#6:135]-1=[#8:136])-[#6:137](=[#8:138])-[#7:139]-[#6@@H:140](-[#6:141]-[#6:142]1:[#6:143]:[#7:144]:[#6:145]3:[#6:146]:[#6:147]:[#6:148]:[#6:149]:[#6:150]:1:3)-[#6:151](=[#8:152])-[#7:153]-[#6@@H:154](-[#6:155]-[#6:156](=[#8:157])-[#8:158])-[#6:159](=[#8:160])-[#7:161]-[#6@@H:162](-[#6:163]-[#8:164])-[#6:165](=[#8:166])-[#7:167]-[#6:168]-[#6:169](=[#8:170])-[#7:171]-2)-[#6@@H:172](-[#6:173])-[#6:174]-[#6:175]
  evidence: In vitro assay, Knock-out studies; doi:10.1038/s41467-022-32774-3

References: doi:10.1038/s41467-022-32774-3